Increase, Caspase transcription (F3) leads to Increase, Oocyte apoptosis (F3)
Key event relationship 2112, AOP-Wiki
Upstream event: Increase, Caspase transcription (F3)
Downstream event: Increase, Oocyte apoptosis (F3)

Part of:
- DNA methyltransferase inhibition leading to transgenerational effects (1) (AOP 340)